Curated chemical-gene interactions, Comparative Toxicogenomics Database
Organism: Mus musculus

The compound results in increased cleavage of protein:
- Snap25 (PMID 26615023)

Interactions in context:
- the compound results in increased cleavage of and results in increased degradation of STX1A protein (PMID 26615023)

Effects on cell and tissue processes:
- the compound inhibits the reaction [Nitric Oxide Donors results in increased apoptotic process], in Cerebellum, Neurons, Cells, Cultured (PMID 9240406)
- the compound inhibits the reaction [Peroxynitrous Acid results in increased apoptotic process], in Cerebellum, Neurons, Cells, Cultured (PMID 9240406)
- the compound inhibits the reaction [Nitric Oxide Donors results in increased monoatomic ion transport], in Cerebellum, Neurons, Cells, Cultured (PMID 9240406)
- the compound inhibits the reaction [Peroxynitrous Acid results in increased monoatomic ion transport], in Cerebellum, Neurons, Cells, Cultured (PMID 9240406)
- the compound results in decreased spontaneous neurotransmitter secretion, in Mouse Embryonic Stem Cells, Neurons (PMID 26615023)

Compound: botulinum toxin type C (MeSH C096324)
